Menaquinone biosynthesis in Burkholderia cenocepacia (strain HI2424)

Class: Quinol/quinone metabolism

Sub-pathway: menaquinol from 1,4-dihydroxy-2-naphthoate
Step 2 of 2: Ubiquinone/menaquinone biosynthesis C-methyltransferase UbiE, gene ubiE (Bcen2424_2732), UniProt A0KAF5, EC 2.1.1.163, 2.1.1.201
  a 2-demethylmenaquinol + S-adenosyl-L-methionine = a menaquinol + S-adenosyl-L-homocysteine + H(+) [RHEA:42640]
  a 2-methoxy-6-(all-trans-polyprenyl)benzene-1,4-diol + S-adenosyl-L-methionine = a 5-methoxy-2-methyl-3-(all-trans-polyprenyl)benzene-1,4-diol + S-adenosyl-L-homocysteine + H(+) [RHEA:28286]
  Evidence for the pathway: by sequence model
